An enzyme class
Reactions measured:
- H2O + Riboflavin-5-phosphate <-> Phosphate + Riboflavin
- H2O + 5-Amino-6-(5'-phosphoribitylamino)uracil <-> Phosphate + 4-(1-D-Ribitylamino)-5-amino-2,6-dihydroxypyrimidine
- H2O + Ribose 5-phosphate <-> Phosphate + Ribose
- H2O + Glucose 6-phosphate <-> Phosphate + Glucose
- H2O + 6-Phosphogluconate <-> Phosphate + Gluconate

EC 3.1.3.104, 5-amino-6-(5-phospho-D-ribitylamino)uracil phosphatase (SABIO-RK enzyme)
Class: Hydrolases > Acting on ester bonds > Phosphoric monoester hydrolases